Reaction: 2,3-dimethyl-6-phytyl-1,4-benzoquinone = gamma-tocopherol
Not balanced or not checked.

The same reaction in each source database:
- ModelSEED: 2,3-dimethyl-6-phytyl-1,4-benzoquinone = gamma-Tocopherol

Names: RXN-2543; rxn1107_p

Source identifiers: ModelSEED rxn33538
MetaNetX MNXR180332
